Category: N-terminal]: Cell membrane
Organism: Homo sapiens
Source: UniProt location, location

Members (3):
GSDMA, GSDMC, GSDME